# PKM2 pyruvate kinase complex (tetramer)
Organism: Mus musculus
Complex Portal accession: CPX-3059
Also called: KPYM pyruvate kinase complex
Assembly: Homotetramer

A pyruvate kinase that catalyzes the phosphotransfer reaction between phosphoenolpyruvate (PEP, CHEBI:18021) and ADP (CHEBI:16761), producing pyruvate (CHEBI:15361) and ATP (CHEBI:15422), the final step in glycolysis. Beta-d-fructofuranose 1,6-bisphosphate (FBP) is the allosteric activator required for tetramerization of PKM2 (Lys-433 is critical). Certain allosteric affectors stabilise the tetrameric state and promote tumorigenesis: e.g. non-phosphorylated MUC1-C (Q02496) and death-associated protein kinase (DAPK, Q80YE7). PKM2 is the predominant pyruvate kinase in fetal tissues, which is replaced by PKR (P53657-1) in red blood cells, PKL in the liver (P53657-2), and PKM1 (P52480-2) in skeletal muscle, heart, and brain in adults. PKM2 remains the dominant M isoform in most adult tissues, and is the major pyruvate kinase in proliferating and cancer cells.

Properties: Beta-d-fructofuranose 1,6-bisphosphate (FBP, CHEBI:28013) is the allosteric activator required for tetramerization of PKM2. Can be replaced by other allosteric molecules that promote tumour growth.

Gene Ontology: protein phosphorylation (GO:0006468); positive regulation of protein phosphorylation (GO:0001934); pyruvate kinase activity (GO:0004743); positive regulation of protein kinase activity (GO:0045860); PKM2 pyruvate kinase complex (GO:1990361)

Components:
- beta-D-fructofuranose 1,6-bisphosphate (CHEBI:28013)
- Pkm (Pyruvate kinase PKM, UniProt P52480-1), 4 copies

Disease: Enhances sustained cell proliferation resulting in tumour growth.
EC: 2.7.1.40
Evidence: biological system reconstruction evidence based on orthology evidence used in manual assertion (ECO:0005544)
References: PMID 24508027